Pathway figure: Model to account for responsiveness to cAMP level in activation but not inactivation of eumelanin synthesis
Paper: Agouti protein, mahogunin, and attractin in pheomelanogenesis and melanoblast-like alteration of melanocytes: a cAMP-independent pathway. Tokimasa Hida, et al. Pigment Cell Melanoma Res. 2009 Oct;22(5):623-634. PMC2784899, F7
Candidate Homo sapiens genes, from OCR of the figure and alias matching: ASIP, MC1R, MGRN1, MITF, MB, ATRN

Caption: Model to account for responsiveness to cAMP level in activation but not inactivation of eumelanin synthesis. See Discussion for main explanation. (A-YY) ASIP-YY, (Mc) melanocyte, (Mb) melanoblast, (Ub) ubiquitinylation. Melanocortin-1 receptor (MC1R) is shown with some basal activity (left, lost in e mutant), to explain why POMC null, a/a mice are black, and related data (see text). (This might alternatively be due to BD103 or some unknown signal). Agouti signaling protein (ASIP) would not be required for pheomelanogenesis unless Y has been switched on by the MC1R/cAMP pathway, hence inactive MC1R would give a yellow color even with deficient MGRN1, as seen in e/e, md/md mice.
